Organisms with evidence: Bacillus subtilis subsp. subtilis str. 168, Escherichia coli str. K-12 substr. MG1655, Staphylococcus aureus, Bacillus spizizenii str. W23, Escherichia coli, Escherichia coli O157:H7
Source: MetaCyc
The source copy stores no step order; order and directions below are inferred from shared metabolites.

Reaction steps:
1. UDP-N-acetyl-α-D-glucosamine + di-trans,octa-cis-undecaprenyl phosphate => N-acetyl-α-D-glucosaminyldiphospho-ditrans,octacis-undecaprenol + UMP (EC 2.7.8.33)
   enzyme: UDP-N-acetylglucosamine—undecaprenyl-phosphate N-acetylglucosaminephosphotransferase [Bacillus subtilis], encoded by tagO (BSU35530); inhibited by a tunicamycin; located in plasma membrane (sensu Gram-positive Bacteria)
   enzyme: UDP-N-acetylglucosamine—undecaprenyl-phosphate N-acetylglucosaminephosphotransferase [Escherichia coli], encoded by rfe (b3784); cofactors: Mg2+; activated by CHAPS; inhibited by a tunicamycin; located in inner membrane (sensu Gram-negative Bacteria), cell wall (sensu Gram-negative Bacteria)
   enzyme: UDP-N-acetylglucosamine—undecaprenyl-phosphate N-acetylglucosaminephosphotransferase [Staphylococcus aureus], encoded by tarO (X5EH87); inhibited by a tunicamycin
   enzyme: undecaprenyl-phosphate N-acetylglucosaminyl 1-phosphate transferase [Bacillus subtilis], encoded by tarO (Q3V4K4); inhibited by a tunicamycin
   enzyme: UDP-N-acetylglucosamine—undecaprenyl-phosphate N-acetylglucosaminephosphotransferase, gene not recorded
   enzyme: UDP-N-acetylglucosamine-undecaprenyl-phosphate N-acetylglucosaminephosphotransferase [Escherichia coli], encoded by wecA
2. N-acetyl-α-D-glucosaminyldiphospho-ditrans,octacis-undecaprenol => N-acetyl-α-D-galactosaminyldiphospho-ditrans,octacis-undecaprenol (EC 5.1.3.26)
   enzyme: N-acetyl-α-D-glucosaminyl-diphospho-ditrans,octacis-undecaprenol 4-epimerase [Escherichia coli], encoded by gnu (Q4KXC7), gnu (Z3206)
3. UDP-α-D-glucose + N-acetyl-α-D-galactosaminyldiphospho-ditrans,octacis-undecaprenol => UDP + alpha-D-Glc-(1->3)-alpha-D-GalNAc-PP-Und + H+ (EC 2.4.1.-)
   enzyme: UDP-Glc:alpha-D-GalNAc-PP-Und alpha-(1,3)-glucosyltransferase, gene not recorded
4. dTDP-β-L-rhamnose + alpha-D-Glc-(1->3)-alpha-D-GalNAc-PP-Und => dTDP + alpha-L-Rha-(1->4)-alpha-D-Glc-(1->3)-alpha-D-GalNAc-PP-Und + H+ (EC 2.4.1.-)
   enzyme: dTDP-Rha:alpha-D-Glc-(1,3)-alpha-D-GalNAc-PP-Und alpha-(1,4)-rhamnosyltransferase, gene not recorded
5. dTDP-β-L-rhamnose + alpha-L-Rha-(1->4)-alpha-D-Glc-(1->3)-alpha-D-GalNAc-PP-Und => dTDP + alpha-L-Rha-(1->2)-alpha-L-Rha-(1->4)-alpha-D-Glc-(1->3)-alpha-D-GalNAc-PP-Und + H+ (EC 2.4.1.-)
   enzyme: dTDP-Rha:alpha-L-Rha-(1,4)-alpha-D-Glc-(1,3)-alpha-D-GalNAc-PP-Und alpha-(1,2)-rhamnosyltransferase, gene not recorded
6. UDP-N-acetyl-α-D-glucosamine + alpha-L-Rha-(1->2)-alpha-L-Rha-(1->4)-alpha-D-Glc-(1->3)-alpha-D-GalNAc-PP-Und => UDP + beta-D-GlcNAc-(1->2)-alpha-L-Rha-(1->2)-alpha-L-Rha-(1->4)-alpha-D-Glc-(1->3)-alpha-D-GalNAc-PP-Und + H+ (EC 2.4.1.-)
   enzyme: UDP-GlcNAc:alpha-L-Rha-(1,2)-alpha-L-Rha-(1,4)-alpha-D-Glc-(1,3)-alpha-D-GalNAc-PP-Und beta-(1,2)-GlcNAc-transferase, gene not recorded
7. beta-D-GlcNAc-(1->2)-alpha-L-Rha-(1->2)-alpha-L-Rha-(1->4)-alpha-D-Glc-(1->3)-alpha-D-GalNAc-PP-Und + H+ [out] => beta-D-GlcNAc-(1->2)-alpha-L-Rha-(1->2)-alpha-L-Rha-(1->4)-alpha-D-Glc-(1->3)-alpha-D-GalNAc-PP-Und [out] + H+
   enzyme: Escherichia coli O:51 antigen repeat unit flippase, gene not recorded
8. 2 beta-D-GlcNAc-(1->2)-alpha-L-Rha-(1->2)-alpha-L-Rha-(1->4)-alpha-D-Glc-(1->3)-alpha-D-GalNAc-PP-Und => Escherichia coli serotype O:51/Salmonella enterica serotype O:57 O antigen + di-trans,octa-cis-undecaprenyl diphosphate + H+ (EC 2.4.99.-)
   enzyme: Escherichia coli O:51 antigen polymerase, gene not recorded
   follows step 6

Genes (5): tagO, rfe, tarO, wecA, gnu

The pathway described above is: Escherichia coli serotype O:51/Salmonella enterica serotype O:57 O antigen biosynthesis

Identifier: PWY-8242
Synonyms: Salmonella enterica group Q O antigen biosynthesis
Pathway class: O-Antigen Biosynthesis
Expected taxonomic range: Bacteria
